protochlorophyllide a (cpd41193) in ModelSEED biochemistry

formula C35H31MgN4O5, charge -1; SMILES C=Cc1c(C)c2[n]3c1=CC1=[N+]4C(=Cc5c(C)c6c7[n]5[Mg-2]34[N+]3=C(C=2)C(C)=C(CCC(=O)[O-])C3=C7C(C(=O)OC)C6=O)C(CC)=C1C; InChIKey AQMIPGYAKVAWJI-OVIFBKGPSA-N

ChEBI 83350

Formed in:
- NADP + chlorophyllide a <=> NADPH + H+ + protochlorophyllide a (rxn48666)
- 2 ADP + 2 Phosphate + chlorophyllide a + oxidized 2[4Fe-4S]-[ferredoxin] <=> 2 H2O + 2 ATP + protochlorophyllide a + reduced 2[4Fe-4S]-[ferredoxin] (rxn49815)
Consumed in:
- NADP + protochlorophyllide a <=> NADPH + H+ + 3,8-divinyl protochlorophyllide a (rxn52708)
- protochlorophyllide a + 2 oxidized [2Fe-2S]-[ferredoxin] <=> 2 H+ + 3,8-divinyl protochlorophyllide a + 2 reduced [2Fe-2S]-[ferredoxin] (rxn52711)